A KEGG ortholog group

[Pathways]
- MAPK signaling pathway (map04010)
- Calcium signaling pathway (map04020)
- cGMP-PKG signaling pathway (map04022)
- cAMP signaling pathway (map04024)
- Cellular senescence (map04218)
- Cardiac muscle contraction (map04260)
- Adrenergic signaling in cardiomyocytes (map04261)
- Vascular smooth muscle contraction (map04270)
- Axon regeneration (map04361)
- Tight junction (map04530)
- Circadian entrainment (map04713)
- Retrograde endocannabinoid signaling (map04723)
- Glutamatergic synapse (map04724)
- Cholinergic synapse (map04725)
- Serotonergic synapse (map04726)
- GABAergic synapse (map04727)
- Dopaminergic synapse (map04728)
- map04900 (map04900)
- Insulin secretion (map04911)
- GnRH signaling pathway (map04912)
- Oxytocin signaling pathway (map04921)
- Renin secretion (map04924)
- Aldosterone synthesis and secretion (map04925)
- Cortisol synthesis and secretion (map04927)
- GnRH secretion (map04929)
- Type II diabetes mellitus (map04930)
- Cushing syndrome (map04934)
- Growth hormone synthesis, secretion and action (map04935)
- Carbohydrate digestion and absorption (map04973)
- Alzheimer disease (map05010)
- Prion disease (map05020)
- Pathways of neurodegeneration - multiple diseases (map05022)
- Amphetamine addiction (map05031)
- Chemical carcinogenesis - receptor activation (map05207)
- Hypertrophic cardiomyopathy (map05410)
- Arrhythmogenic right ventricular cardiomyopathy (map05412)
- Dilated cardiomyopathy (map05414)

[Diseases]
- Primary aldosteronism (H01603)
- Sinoatrial node dysfunction and deafness (H02636)

[Functional classification]
- KEGG Orthology (KO) > Brite Hierarchies > Protein families: signaling and cellular processes > Ion channels
- Ion channels > Voltage-gated cation channels > Calcium channel, voltage-gated (Cav)

Name of this ortholog: voltage-dependent calcium channel L type alpha-1D
KEGG ortholog K04851
Symbol: CACNA1D, CAV1.3

[Genes in model organisms]
- Homo sapiens (human): CACNA1D
- Mus musculus (house mouse): Cacna1d
- Drosophila melanogaster (fruit fly): Ca-alpha1D
- Caenorhabditis elegans (nematode): egl-19
- Rattus norvegicus (rat): Cacna1d
- Danio rerio (zebrafish): cacna1da, cacna1db

[Cross-references]
- GO: 0005245
- TC: 1.A.1.11.1 1.A.1.11.20 1.A.1.11.21

[References]
- Baig SM et al. Loss of Ca(v)1.3 (CACNA1D) function in a human channelopathy with bradycardia and congenital deafness. Nat Neurosci 14:77-84 (2011) doi:10.1038/nn.2694
- Seino S et al. Cloning of the alpha 1 subunit of a voltage-dependent calcium channel expressed in pancreatic beta cells. Proc Natl Acad Sci U S A 89:584-8 (1992) PMID:1309948
